Drug: Fradiomycin sulfate and trypsin, crystallized
KEGG drug D04756
Also called: Francetin T (TN)

Properties
  Component: Fradiomycin sulfate, Trypsin, cystallized

Efficacy
  Antibacterial

Classification
  Antimicrobials > Antibacterials > Protein biosynthesis inhibitor > Aminoglycoside

Cross-references
  PubChem: 17398157
